# DHX35
Organism: Homo sapiens
Identifier: Q9H5Z1
Protein name: Probable ATP-dependent RNA helicase DHX35

Regulation collected from pathway and interaction resources:
AR (Androgen receptor) regulates transcription of DHX35 [HTRIdb; PMID 20610535]

Intercellular roles and location: intracellular